Relations between molecules in a Homo sapiens pathway from PANTHER.
The pairs below are inferred automatically from reactions and complexes. Any citations are for those, not for the pair itself.

- ABAT catalyses a step that precedes the step catalysed by ALDH5A1 [PMID 1426531, 3190233, 7851425, 9683595, 19300440]; CSAD; GAD1, GAD2 [PMID 7851425, 10673368, 11238307].
- CSAD catalyses a step that precedes the step catalysed by ABAT.
- Each of GAD1, GAD2 catalyses a step that precedes the step catalysed by ABAT [PMID 7851425, 10673368].
- succinic semialdehyde is consumed under control of ALDH5A1.
- 2-oxoglutarate(2-) is consumed under control of ABAT [PMID 7721088, 7851425, 10407778, 11238307, 15304357].
- gamma-aminobutyric acid is consumed under control of ABAT.
- glutamate(2-) is consumed under control of CSAD, GAD1, GAD2.
- succinic semialdehyde is used to produce succinate salt.
- Each of 2-oxoglutarate(2-), gamma-aminobutyric acid is used to produce glutamate(2-), succinic semialdehyde.
- glutamate(2-) is used to produce gamma-aminobutyric acid.
- ABAT controls production of glutamate(2-), succinic semialdehyde.
- ALDH5A1 controls production of succinate salt.
- Each of CSAD, GAD2 controls production of gamma-aminobutyric acid.
- GAD1 controls production of gamma-aminobutyric acid [PMID 9634146, 11875278, 12376704, 15368530, 15571623].
- 2-oxoglutarate(2-) reacts with gamma-aminobutyric acid.

Genes (5): ABAT, ALDH5A1, CSAD, GAD1, GAD2
Small molecules (5): 2-oxoglutarate(2-); gamma-aminobutyric acid; glutamate(2-); succinate salt; succinic semialdehyde

Pathway: Gamma-aminobutyric acid synthesis